Mitochondrial Rho GTPase 1 (gene RHOT1, UniProt Q8IXI2, HMDBP10639, locus 17q11.2); also called MIRO-1, Rac-GTP-binding protein-like protein, Ras homolog gene family member T1, hMiro-1

Organism: Homo sapiens
Type: enzyme
EC: 3.6.5.-
Location: Mitochondrion outer membrane; Single-pass type IV membrane protein (Probable)
General function: Involved in calcium ion binding
Specific function: Mitochondrial GTPase involved in mitochondrial trafficking. Probably involved in control of anterograde transport of mitochondria and their subcellular distribution
Domains: Miro (PF08477), Ras (PF00071), EF_assoc_1 (PF08355), EF_assoc_2 (PF08356)

Associated metabolites
Guanosine triphosphate

Gene Ontology
Component: mitochondrial membrane; mitochondrial outer membrane; intracellular; organelle membrane; cell part; membrane
Function: cation binding; gtp binding; guanyl ribonucleotide binding; ion binding; calcium ion binding; purine nucleotide binding; guanyl nucleotide binding; nucleotide binding; binding; metal ion binding
Process: intracellular signal transduction; small gtpase mediated signal transduction; microtubule-based process; microtubule-based movement; microtubule-based transport; cellular process; biological regulation; regulation of biological process; regulation of cellular process; signal transduction; mitochondrion transport along microtubule

References
PMID 14702039, PMID 15489334, PMID 19608861, PMID 11230166, PMID 16625196, PMID 12696059, PMID 12482879, PMID 14521508, PMID 16630562